hypothetical protein (PA0788)

Organism: Pseudomonas aeruginosa PAO1
Location: Outer Membrane
Specific function: transferase activity, transferring glycosyl groups